XL765
Type: chemical
Organism: Homo sapiens
Identifier: CHEBI:71958

Targets:
XL765 (chemical) down-regulates MTOR by chemical inhibition. Other
XL765 (chemical) down-regulates PI3K (complex) by chemical inhibition. Other
XL765 (chemical) down-regulates PIK3CA by chemical inhibition. Other
XL765 (chemical) down-regulates PIK3CB by chemical inhibition. Other
XL765 (chemical) down-regulates PIK3CD by chemical inhibition. Other
XL765 (chemical) down-regulates PIK3CG by chemical inhibition. Other